A KEGG ortholog group

## Pathways
* Nonribosomal peptide structures (map01054)

## Functional classification
* KEGG Orthology (KO) > Brite Hierarchies > Protein families: metabolism > Polyketide biosynthesis proteins
* Polyketide biosynthesis proteins > Polyketide synthase (PKS) > PKS-NRPS hybrid > Bacterial type (modular) > Bleomycin synthetase

This ortholog is nonribosomal peptide synthetase protein BlmVIII.
KEGG ortholog K16110
Symbol: blmVIII

## References
* Du L et al. The biosynthetic gene cluster for the antitumor drug bleomycin from Streptomyces verticillus ATCC15003 supporting functional interactions between nonribosomal peptide synthetases and a polyketide synthase. Chem Biol 7:623-42 (2000) doi:10.1016/S1074-5521(00)00011-9
